L-arginine biosynthesis in Saccharolobus islandicus (strain Y.N.15.51 / Yellowstone #2) (Sulfolobus islandicus)

Class: Amino-acid biosynthesis

Member: [LysW]-lysine/[LysW]-ornithine hydrolase, gene lysK (YN1551_0817), UniProt C3NF46, EC 3.5.1.130, 3.5.1.132
  [amino-group carrier protein]-C-terminal-gamma-(L-lysyl)-L-glutamate + H2O = [amino-group carrier protein]-C-terminal-L-glutamate + L-lysine [RHEA:48684]
  [amino-group carrier protein]-C-terminal-gamma-(L-ornithyl)-L-glutamate + H2O = [amino-group carrier protein]-C-terminal-L-glutamate + L-ornithine [RHEA:52676]
  Cofactors: Zn(2+), Co(2+)
  Location: Cytoplasm
  Function: Catalyzes the release of L-lysine from [LysW]-gamma-L-lysine and the release of L-ornithine from [LysW]-L-ornithine.
  Evidence for the pathway: by sequence model
Member: [LysW]-aminoadipate/[LysW]-glutamate kinase, gene lysZ (YN1551_0812), UniProt C3NF41, EC 2.7.2.17, 2.7.2.19
  [amino-group carrier protein]-C-terminal-N-(1,4-dicarboxybutan-1-yl)-L-glutamine + ATP = [amino-group carrier protein]-C-terminal-N-(1-carboxy-5-phosphooxy-5-oxopentan-1-yl)-L-glutamine + ADP [RHEA:41944]
  [amino-group carrier protein]-C-terminal-gamma-(L-glutamyl)-L-glutamate + ATP = [amino-group carrier protein]-C-terminal-gamma-(5-phospho-L-glutamyl)-L-glutamate + ADP [RHEA:52632]
  Location: Cytoplasm
  Function: Involved in both the arginine and lysine biosynthetic pathways. Phosphorylates the LysW-bound precursors glutamate (for arginine biosynthesis), respectively alpha-aminoadipate (for lysine biosynthesis).
  Evidence for the pathway: by sequence model

Sub-pathway: carbamoyl phosphate from bicarbonate
Step 1 of 1: Carbamoyl phosphate synthase large chain, gene carB (YN1551_1339), UniProt C3NH23, EC 6.3.4.16, 6.3.5.5
  hydrogencarbonate + L-glutamine + 2 ATP + H2O = carbamoyl phosphate + L-glutamate + 2 ADP + phosphate + 2 H(+) [RHEA:18633]
  hydrogencarbonate + NH4(+) + 2 ATP = carbamoyl phosphate + 2 ADP + phosphate + 2 H(+) [RHEA:18029]
  Cofactors: Mg(2+), Mn(2+)
  Function: Large subunit of the glutamine-dependent carbamoyl phosphate synthetase (CPSase). CPSase catalyzes the formation of carbamoyl phosphate from the ammonia moiety of glutamine, carbonate, and phosphate donated by ATP, constituting the first step of 2 biosynthetic pathways, one leading to arginine and/or urea and the other to pyrimidine nucleotides. The large subunit (synthetase) binds the substrates ammonia (free or transferred from glutamine from the small subunit), hydrogencarbonate and ATP and carries out an ATP-coupled ligase reaction, activating hydrogencarbonate by forming carboxy phosphate which reacts with ammonia to form carbamoyl phosphate.
  Evidence for the pathway: by sequence model
